Isoflurophate
Equus caballus, Comparative Toxicogenomics Database, MeSH D007531

Isoflurophate results in decreased activity of protein:
- BCHE (PMID 4631366)
